Organism: Homo sapiens
Source: CollecTRI2
Regulator class: candidate transcription cofactor
Content: signed links from curated resources and from text mining of abstracts (ExTRI2); counts in brackets are statements of an increase or a decrease

Activated targets (13):
- ASPNAT (aspartate N-acetyltransferase): ExTRI2 (2 up, 0 down); PMID 35388756
- ATF5 (activating transcription factor 5): ExTRI2; PMID 33257573
- CHCHD10 (coiled-coil-helix-coiled-coil-helix domain containing 10): ExTRI2; PMID 30530185
- CNOT9 (CCR4-NOT transcription complex subunit 9): ExTRI2 (3 up, 0 down); PMID 35388756
- COX4I2 (cytochrome c oxidase subunit 4I2): ExTRI2 (2 up, 0 down); PMID 25315652, 28685009, 33967741
- COX8A (cytochrome c oxidase subunit 8A): ExTRI2; PMID 25315652
- HIF1A (hypoxia inducible factor 1 subunit alpha): ExTRI2; PMID 32054470
- LPCAT1 (lysophosphatidylcholine acyltransferase 1): ExTRI2 (4 up, 0 down); PMID 33618181
- MMP2 (matrix metallopeptidase 2): ExTRI2 (4 up, 0 down); PMID 32572940, 30655828
- NFE2L2 (NFE2 like bZIP transcription factor 2): ExTRI2 (3 up, 0 down); PMID 35388756
- OPA1 (OPA1 mitochondrial dynamin like GTPase): ExTRI2 (2 up, 0 down); PMID 31907391, 33631794, 36061599
- SPP1 (secreted phosphoprotein 1): ExTRI2 (2 up, 0 down); PMID 36477358
- VEGFA (vascular endothelial growth factor A): ExTRI2; PMID 30655828

Repressed targets (2):
- NUP62 (nucleoporin 62): ExTRI2; PMID 33631794
- RNASEH1 (ribonuclease H1): ExTRI2 (0 up, 5 down); PMID 37388553

Targets with no sign in the literature, given a positive sign by the database's default rules (12):
- PPARGC1A (PPARG coactivator 1 alpha): ExTRI2; PMID 31046734
- OMA1 (OMA1 zinc metallopeptidase): ExTRI2; PMID 36061599
- RICTOR (RPTOR independent companion of MTOR complex 2): ExTRI2; PMID 31046734
- SLC5A7 (solute carrier family 5 member 7): ExTRI2; PMID 35388756
- GNPTG (N-acetylglucosamine-1-phosphate transferase subunit gamma): ExTRI2; PMID 35388756
- BAX (BCL2 associated X, apoptosis regulator): ExTRI2; PMID 25476776, 37221428
- HDX (highly divergent homeobox): ExTRI2; PMID 35388756
- RAVER2 (ribonucleoprotein, PTB binding 2): ExTRI2; PMID 35388756
- SNCA (synuclein alpha): ExTRI2; PMID 31600778
- ACP1 (acid phosphatase 1): ExTRI2; PMID 35388756
- TARDBP (TAR DNA binding protein): ExTRI2; PMID 36061599
- BCL2 (BCL2 apoptosis regulator): ExTRI2; PMID 37221428

Regulator: CHCHD2 (coiled-coil-helix-coiled-coil-helix domain containing 2)
